A drug

[Properties]
- Component: Japanese angelica root, Bupleurum root, Scutellaria root, Glycyrrhiza, Cimicifuga rhizome

[Efficacy]
- Hemorrhoid

This drug is Otsujitokyodaio.
KEGG drug D10035

[Classification]
- Risk category of Japanese OTC drugs > Second-class OTC drugs > TCM formulas > Otsujitokyodaio
- Traditional Chinese Medicine in Japan > Formulas > Other formulas > Formulas for hemorrhoid treatment

[Cross-references]
- PubChem: 135626755
